Pathway figure: ROS signaling and ER stress in cardiovascular disease
Paper: ROS signaling and ER stress in cardiovascular disease. Cristhiaan D. Ochoa, et al. Mol Aspects Med. 2018 Oct;63:18-29. PMC6139279, F1
Possible Homo sapiens genes, matched automatically to the figure's text: ATF6, XBP1, EIF2A, ATF4

Caption: Schematic shows titration of the chaperone BiP/Grp78 from the three main ER sensors IRE1 (inositol requiring enzyme 1), PERK (PKR-like eukaryotic initiating factor α kinase), and ATF6 (activating transcription factor 6) by misfolded proteins. The IRE1 pathway, through production of the alternatively translated product XBP1s, induces genes involved in lipid biosynthesis, ER-associated protein degradation (ERAD), and chaperones, to promote ER biogenesis, protein refolding, and disposal of damaged proteins. The PERK pathway, largely through induction of the transcription factor ATF4, additionally induces antioxidant-related genes and the phosphatase cofactor GADD34, which dephosphorylates eIF2α and deactivates the unfolded protein response (UPR). Release of ATF6 from BiP exposes Golgi localization signals, and ATF6 subsequently undergoes regulated intramembrane proteolysis to release a 50 kDa active transcription factor that targets genes involved in ER biogenesis and protein refolding.
